Compound: O-Phosphoprotamine
KEGG compound C02729

Reactions
* ATP + Protamine <=> ADP + O-Phosphoprotamine (R03632, EC 2.7.11.1)
